Troleandomycin
Pan troglodytes, Comparative Toxicogenomics Database, MeSH D014217

Interactions in context:
- Troleandomycin promotes the reaction [CYP3A4 protein results in increased oxidation of 7-benzyloxy-4-trifluoromethylcoumarin] (PMID 19299527)
